PLEVPs hydrogel alleviates psoriasis by modulating the IL-17 signaling pathway
Perilla frutescens Leaf-Derived Extracellular Vesicle-Like Particles Carry Pab-miR-396a-5p to Alleviate Psoriasis by Modulating IL-17 Signaling. Yali Liu, et al. Research (Wash D C). 2025 Apr 17;8(NA). PMC12003952, F1

PLEVPs hydrogel alleviates psoriasis by modulating the IL-17 signaling pathway. PLEVPs are secreted or self-assembled from multivesicular bodies (MVBs) within P. frutescens leaf cells (①), delivering bioactive molecules including nucleic acids and proteins, with pab-miR396a-5p specially identified (②) and can be internalized by keratinocytes after topical application (③). Psoriasis progression is characterized by increased Th17 cell activation and IL-17 secretion, leading to keratinocyte hyperproliferation, inflammation, and apoptosis. The application of PLEVPs hydrogel leads to therapeutic effects of reducing reactive oxygen species (ROS), promoting apoptosis via caspase-3 activation, and increasing Treg (Foxp3+) cell activity. The pab-miR396a-5p delivered by PLEVPs targets HSP90, down-regulating the IL-17 signaling pathway and subsequently reducing pro-inflammatory cytokines (IL-17, TNF-α, and IL-6), inhibiting keratinocyte hyperproliferation and alleviating psoriasis symptoms

Text mining of the figure suggests these Homo sapiens genes: CD4, PDC, FOXP3
